Regulation of gene expression in beta cells
Signed pathway graph from Reactome. Organism: Homo sapiens.

MAFA activates transcription of (+) INS; PDX1
PAX6 activates transcription of (+) INS; PDX1
FOXA2 activates transcription of (+) PDX1
FOXO1 represses transcription of (-) PDX1
PDX1 activates transcription of (+) INS; NKX6-1; IAPP
NKX2-2 activates transcription of (+) INS

Genes (9): FOXA2, FOXO1, IAPP, INS, MAFA, NKX2-2, NKX6-1, PAX6, PDX1